Schematic presentation for the protocol of cDNA-RDA (supplied by D
A modification of Representational Difference Analysis, with application to the cloning of a candidate in the Reelin signalling pathway. Anelia A Kuvbachieva, et al. BMC Mol Biol. 2002;3:6-6. PMC113762, F1

Schematic presentation for the protocol of cDNA-RDA (supplied by D. Schatz) and its modification.A. Classical strategy []. Double stranded cDNA is derived from the original mRNAs by RT. After digestion with DpnII, the resulted 4-nucleotide protruding ends are ligated to suitable linkers (12 and 24-mers) and subjected to PCR to generate amplifiable populations named "Representations". Following the hybridization step, the tester homoduplexes are enriched in the mix by 18 cycles of PCR (pre-PCR). The mixture is treated with Mung Bean nuclease to enrich the mix in tester sequences and is subjected to a second round of PCR (final PCR) to generate a final Difference Product. B. Modified protocol. After DpnII-restriction, the representations are filled-in with dNTPs. Following the subtractive hybridization, the 5' recessed ends of the target tester homoduplexes and the driver strand of the heteroduplexes are filled-in with α-thio-dNTPs, to render them resistant to Exonuclease III cleavage. The other components in the mix are degraded by Exonuclease III and by Mung Bean nuclease. The mixture is subjected to 28 cycles of PCR to generate a Difference Product.
